Candidate Homo sapiens genes, from OCR of the figure and alias matching: MIR346, SMYD3, RCL1, GAB1, IRS2, GATA6, TF, CTNNB1, ZEB1, ZEB2, CDH2, VIM, CDH1

Caption: miRNAs accurately regulate the occurrence and development of EMT in liver cancer cells by targeting genes related to the Ras/MAPK pathway
Paper: The underlying mechanism and targeted therapy strategy of miRNAs cross-regulating EMT process through multiple signaling pathways in hepatocellular carcinoma. Juan Chen, et al. Front Mol Biosci. 2024;11(NA). PMC10995332, F5
Pathway figure: Underlying mechanism and targeted therapy strategy of miRNAs cross-regulating EMT process through multiple signaling pathways in hepatocellular carcinoma
